tungstate (cpd15574) in ModelSEED biochemistry

formula O4W, charge -2, mass 65.0

Synonyms: TUNGSTATE(VI)ION; Tungstic acid; Wolframat; [WO4](2-); tetraoxidotungstate(2-); tetraoxidotungstate(VI); wolframate

KEGG C20679; MetaCyc TUNGSTATE; ChEBI 46502; BiGG tungs

Formed in:
- H2O [inside] + ATP [inside] + tungstate [outside] => ADP [inside] + Phosphate [inside] + H+ [inside] + tungstate [inside] (rxn09333, EC 7.3.2.g)
- tungstate [inside] <=> tungstate [outside] (rxn09334)
- H2O [inside] + ATP [inside] + tungstate [inside] => ADP [inside] + Phosphate [inside] + H+ [inside] + tungstate [outside] (rxn50336)
Consumed in:
- H+ + tungstate + Adenylated molybdopterin => H2O + AMP + W-molybdopterin cofactor (rxn50372)